Regulon: PsrA regulon
Organism: Pseudomonas aeruginosa PAO1
Source: CollecTF
Regulator gene: Q9HZJ9, transcriptional regulator PsrA

Activated targets (1):
- mmsR (PA3571), transcriptional regulator MmsR: site GAAACCGGGGTTTC at NC_002516.2:4003411-4003424, Beta-gal reporter assay, Comparative genomics search, EMSA, PMID 15899403

Repressed targets (7):
- PA0506, acyl-CoA dehydrogenase: site CAAACGCCTGTTTG at NC_002516.2:564778-564791, 2D PAGE, Beta-gal reporter assay, Comparative genomics search, EMSA, PMID 15899403; site CAAACGCCTGTTTG at NC_002516.2:564778-564791, Consensus search, DNA-array expression analysis, PMID 18524913
Operon PA2952 to PA2951
  - etfB (PA2952), electron transfer flavoprotein subunit beta: site CAAACAAACGTTTG at NC_002516.2:3312672-3312685, 2D PAGE, Beta-gal reporter assay, Comparative genomics search, EMSA, PMID 15899403; site CAAACAAACGTTTG at NC_002516.2:3312672-3312685, Consensus search, DNA-array expression analysis, PMID 18524913
  - etfA (PA2951), electron transfer flavoprotein subunit alpha
Operon PA3013 to PA3014
  - foaB (PA3013), 3-ketoacyl-CoA thiolase: site GAATCGAGCGTTTG at NC_002516.2:3376758-3376771, Beta-gal reporter assay, DNA-array expression analysis, EMSA, qRT-PCR [RNA], PMID 18524913; site CAAACGGGCGTATG at NC_002516.2:3376771-3376784, Beta-gal reporter assay, DNA-array expression analysis, EMSA, qRT-PCR [RNA], PMID 18524913
  - faoA (PA3014), fatty acid oxidation complex subunit alpha
- lipA (PA2862), lactonizing lipase: site CAAACGAGCGTTTC at NC_002516.2:3214064-3214077, Consensus search, DNA-array expression analysis, qRT-PCR [RNA], PMID 18524913
- psrA (PA3006), transcriptional regulator PsrA: site GAAACGTATGTTTC at NC_002516.2:3367700-3367713, Consensus search, DNA-array expression analysis, PMID 18524913

Targets with both effects (1):
- PA2953, electron transfer flavoprotein-ubiquinone oxidoreductase: site CAAACGTTTGTTTG at NC_002516.2:3312672-3312685, Beta-gal reporter assay, Comparative genomics search, PMID 15899403; site CAAACGTTTGTTTG at NC_002516.2:3312672-3312685, Consensus search, DNA-array expression analysis, PMID 18524913
